# Glycerol-3-phosphate dehydrogenase [NAD+], cytoplasmic (gene GPD1, UniProt Q5EA88, BMDBP00931) (part 36 of 47)

Organism: Bos taurus

## Pathways
De Novo Triacylglycerol Biosynthesis TG(20:2(11Z,14Z)/22:0/22:0) (SMP0076546); De Novo Triacylglycerol Biosynthesis TG(20:2(11Z,14Z)/22:0/22:1(13Z)) (SMP0076547); De Novo Triacylglycerol Biosynthesis TG(20:2(11Z,14Z)/22:0/22:2(13Z,16Z)) (SMP0076548); De Novo Triacylglycerol Biosynthesis TG(20:2(11Z,14Z)/22:0/22:4(7Z,10Z,13Z,16Z)) (SMP0076549); De Novo Triacylglycerol Biosynthesis TG(20:2(11Z,14Z)/22:0/22:5(4Z,7Z,10Z,13Z,16Z)) (SMP0076550); De Novo Triacylglycerol Biosynthesis TG(20:2(11Z,14Z)/22:0/22:5(7Z,10Z,13Z,16Z,19Z)) (SMP0076551); De Novo Triacylglycerol Biosynthesis TG(20:2(11Z,14Z)/22:0/22:6(4Z,7Z,10Z,13Z,16Z,19Z)) (SMP0076552); De Novo Triacylglycerol Biosynthesis TG(20:2(11Z,14Z)/22:0/24:0) (SMP0076553); De Novo Triacylglycerol Biosynthesis TG(20:2(11Z,14Z)/22:0/24:1(15Z)) (SMP0076554); De Novo Triacylglycerol Biosynthesis TG(20:2(11Z,14Z)/22:1(13Z)/22:1(13Z)) (SMP0076555); De Novo Triacylglycerol Biosynthesis TG(20:2(11Z,14Z)/22:1(13Z)/22:2(13Z,16Z)) (SMP0076556); De Novo Triacylglycerol Biosynthesis TG(20:2(11Z,14Z)/22:1(13Z)/22:4(7Z,10Z,13Z,16Z)) (SMP0076557); De Novo Triacylglycerol Biosynthesis TG(20:2(11Z,14Z)/22:1(13Z)/22:5(4Z,7Z,10Z,13Z,16Z)) (SMP0076558); De Novo Triacylglycerol Biosynthesis TG(20:2(11Z,14Z)/22:1(13Z)/22:5(7Z,10Z,13Z,16Z,19Z)) (SMP0076559); De Novo Triacylglycerol Biosynthesis TG(20:2(11Z,14Z)/22:1(13Z)/22:6(4Z,7Z,10Z,13Z,16Z,19Z)) (SMP0076560); De Novo Triacylglycerol Biosynthesis TG(20:2(11Z,14Z)/22:1(13Z)/24:0) (SMP0076561); De Novo Triacylglycerol Biosynthesis TG(20:2(11Z,14Z)/22:1(13Z)/24:1(15Z)) (SMP0076562); De Novo Triacylglycerol Biosynthesis TG(20:2(11Z,14Z)/22:2(13Z,16Z)/22:2(13Z,16Z)) (SMP0076563); De Novo Triacylglycerol Biosynthesis TG(20:2(11Z,14Z)/22:2(13Z,16Z)/22:4(7Z,10Z,13Z,16Z)) (SMP0076564); De Novo Triacylglycerol Biosynthesis TG(20:2(11Z,14Z)/22:2(13Z,16Z)/22:5(4Z,7Z,10Z,13Z,16Z)) (SMP0076565); De Novo Triacylglycerol Biosynthesis TG(20:2(11Z,14Z)/22:2(13Z,16Z)/22:5(7Z,10Z,13Z,16Z,19Z)) (SMP0076566); De Novo Triacylglycerol Biosynthesis TG(20:2(11Z,14Z)/22:2(13Z,16Z)/22:6(4Z,7Z,10Z,13Z,16Z,19Z)) (SMP0076567); De Novo Triacylglycerol Biosynthesis TG(20:2(11Z,14Z)/22:2(13Z,16Z)/24:0) (SMP0076568); De Novo Triacylglycerol Biosynthesis TG(20:2(11Z,14Z)/22:2(13Z,16Z)/24:1(15Z)) (SMP0076569); De Novo Triacylglycerol Biosynthesis TG(20:2(11Z,14Z)/22:4(7Z,10Z,13Z,16Z)/22:4(7Z,10Z,13Z,16Z)) (SMP0076570); De Novo Triacylglycerol Biosynthesis TG(20:2(11Z,14Z)/22:4(7Z,10Z,13Z,16Z)/22:5(4Z,7Z,10Z,13Z,16Z)) (SMP0076571); De Novo Triacylglycerol Biosynthesis TG(20:2(11Z,14Z)/22:4(7Z,10Z,13Z,16Z)/22:5(7Z,10Z,13Z,16Z,19Z)) (SMP0076572); De Novo Triacylglycerol Biosynthesis TG(20:2(11Z,14Z)/22:4(7Z,10Z,13Z,16Z)/22:6(4Z,7Z,10Z,13Z,16Z,19Z)) (SMP0076573); De Novo Triacylglycerol Biosynthesis TG(20:2(11Z,14Z)/22:4(7Z,10Z,13Z,16Z)/24:0) (SMP0076574); De Novo Triacylglycerol Biosynthesis TG(20:2(11Z,14Z)/22:4(7Z,10Z,13Z,16Z)/24:1(15Z)) (SMP0076575); De Novo Triacylglycerol Biosynthesis TG(20:2(11Z,14Z)/22:5(4Z,7Z,10Z,13Z,16Z)/22:5(4Z,7Z,10Z,13Z,16Z)) (SMP0076576); De Novo Triacylglycerol Biosynthesis TG(20:2(11Z,14Z)/22:5(4Z,7Z,10Z,13Z,16Z)/22:5(7Z,10Z,13Z,16Z,19Z)) (SMP0076577); De Novo Triacylglycerol Biosynthesis TG(20:2(11Z,14Z)/22:5(4Z,7Z,10Z,13Z,16Z)/22:6(4Z,7Z,10Z,13Z,16Z,19Z)) (SMP0076578); De Novo Triacylglycerol Biosynthesis TG(20:2(11Z,14Z)/22:5(4Z,7Z,10Z,13Z,16Z)/24:0) (SMP0076579); De Novo Triacylglycerol Biosynthesis TG(20:2(11Z,14Z)/22:5(4Z,7Z,10Z,13Z,16Z)/24:1(15Z)) (SMP0076580); De Novo Triacylglycerol Biosynthesis TG(20:2(11Z,14Z)/22:5(7Z,10Z,13Z,16Z,19Z)/22:5(7Z,10Z,13Z,16Z,19Z)) (SMP0076581); De Novo Triacylglycerol Biosynthesis TG(20:2(11Z,14Z)/22:5(7Z,10Z,13Z,16Z,19Z)/22:6(4Z,7Z,10Z,13Z,16Z,19Z)) (SMP0076582); De Novo Triacylglycerol Biosynthesis TG(20:2(11Z,14Z)/22:5(7Z,10Z,13Z,16Z,19Z)/24:0) (SMP0076583); De Novo Triacylglycerol Biosynthesis TG(20:2(11Z,14Z)/22:5(7Z,10Z,13Z,16Z,19Z)/24:1(15Z)) (SMP0076584); De Novo Triacylglycerol Biosynthesis TG(20:2(11Z,14Z)/22:6(4Z,7Z,10Z,13Z,16Z,19Z)/22:6(4Z,7Z,10Z,13Z,16Z,19Z)) (SMP0076585); De Novo Triacylglycerol Biosynthesis TG(20:2(11Z,14Z)/22:6(4Z,7Z,10Z,13Z,16Z,19Z)/24:0) (SMP0076586); De Novo Triacylglycerol Biosynthesis TG(20:2(11Z,14Z)/22:6(4Z,7Z,10Z,13Z,16Z,19Z)/24:1(15Z)) (SMP0076587); De Novo Triacylglycerol Biosynthesis TG(20:2(11Z,14Z)/24:0/24:0) (SMP0076588); De Novo Triacylglycerol Biosynthesis TG(20:2(11Z,14Z)/24:0/24:1(15Z)) (SMP0076589); De Novo Triacylglycerol Biosynthesis TG(20:2(11Z,14Z)/24:1(15Z)/24:1(15Z)) (SMP0076590); De Novo Triacylglycerol Biosynthesis TG(20:3(5Z,8Z,11Z)/20:3(5Z,8Z,11Z)/20:3(5Z,8Z,11Z)) (SMP0076591); De Novo Triacylglycerol Biosynthesis TG(20:3(5Z,8Z,11Z)/20:3(5Z,8Z,11Z)/20:3(8Z,11Z,14Z)) (SMP0076592); De Novo Triacylglycerol Biosynthesis TG(20:3(5Z,8Z,11Z)/20:3(5Z,8Z,11Z)/20:4(5Z,8Z,11Z,14Z)) (SMP0076593); De Novo Triacylglycerol Biosynthesis TG(20:3(5Z,8Z,11Z)/20:3(5Z,8Z,11Z)/20:4(8Z,11Z,14Z,17Z)) (SMP0076594); De Novo Triacylglycerol Biosynthesis TG(20:3(5Z,8Z,11Z)/20:3(5Z,8Z,11Z)/20:5(5Z,8Z,11Z,14Z,17Z)) (SMP0076595); De Novo Triacylglycerol Biosynthesis TG(20:3(5Z,8Z,11Z)/20:3(5Z,8Z,11Z)/22:0) (SMP0076596); De Novo Triacylglycerol Biosynthesis TG(20:3(5Z,8Z,11Z)/20:3(5Z,8Z,11Z)/22:1(13Z)) (SMP0076597); De Novo Triacylglycerol Biosynthesis TG(20:3(5Z,8Z,11Z)/20:3(5Z,8Z,11Z)/22:2(13Z,16Z)) (SMP0076598); De Novo Triacylglycerol Biosynthesis TG(20:3(5Z,8Z,11Z)/20:3(5Z,8Z,11Z)/22:4(7Z,10Z,13Z,16Z)) (SMP0076599); De Novo Triacylglycerol Biosynthesis TG(20:3(5Z,8Z,11Z)/20:3(5Z,8Z,11Z)/22:5(4Z,7Z,10Z,13Z,16Z)) (SMP0076600); De Novo Triacylglycerol Biosynthesis TG(20:3(5Z,8Z,11Z)/20:3(5Z,8Z,11Z)/22:5(7Z,10Z,13Z,16Z,19Z)) (SMP0076601); De Novo Triacylglycerol Biosynthesis TG(20:3(5Z,8Z,11Z)/20:3(5Z,8Z,11Z)/22:6(4Z,7Z,10Z,13Z,16Z,19Z)) (SMP0076602); De Novo Triacylglycerol Biosynthesis TG(20:3(5Z,8Z,11Z)/20:3(5Z,8Z,11Z)/24:0) (SMP0076603); De Novo Triacylglycerol Biosynthesis TG(20:3(5Z,8Z,11Z)/20:3(5Z,8Z,11Z)/24:1(15Z)) (SMP0076604); De Novo Triacylglycerol Biosynthesis TG(20:3(5Z,8Z,11Z)/20:3(8Z,11Z,14Z)/20:3(8Z,11Z,14Z)) (SMP0076605); De Novo Triacylglycerol Biosynthesis TG(20:3(5Z,8Z,11Z)/20:3(8Z,11Z,14Z)/20:4(5Z,8Z,11Z,14Z)) (SMP0076606); De Novo Triacylglycerol Biosynthesis TG(20:3(5Z,8Z,11Z)/20:3(8Z,11Z,14Z)/20:4(8Z,11Z,14Z,17Z)) (SMP0076607); De Novo Triacylglycerol Biosynthesis TG(20:3(5Z,8Z,11Z)/20:3(8Z,11Z,14Z)/20:5(5Z,8Z,11Z,14Z,17Z)) (SMP0076608); De Novo Triacylglycerol Biosynthesis TG(20:3(5Z,8Z,11Z)/20:3(8Z,11Z,14Z)/22:0) (SMP0076609); De Novo Triacylglycerol Biosynthesis TG(20:3(5Z,8Z,11Z)/20:3(8Z,11Z,14Z)/22:1(13Z)) (SMP0076610); De Novo Triacylglycerol Biosynthesis TG(20:3(5Z,8Z,11Z)/20:3(8Z,11Z,14Z)/22:2(13Z,16Z)) (SMP0076611); De Novo Triacylglycerol Biosynthesis TG(20:3(5Z,8Z,11Z)/20:3(8Z,11Z,14Z)/22:4(7Z,10Z,13Z,16Z)) (SMP0076612); De Novo Triacylglycerol Biosynthesis TG(20:3(5Z,8Z,11Z)/20:3(8Z,11Z,14Z)/22:5(4Z,7Z,10Z,13Z,16Z)) (SMP0076613); De Novo Triacylglycerol Biosynthesis TG(20:3(5Z,8Z,11Z)/20:3(8Z,11Z,14Z)/22:5(7Z,10Z,13Z,16Z,19Z)) (SMP0076614); De Novo Triacylglycerol Biosynthesis TG(20:3(5Z,8Z,11Z)/20:3(8Z,11Z,14Z)/22:6(4Z,7Z,10Z,13Z,16Z,19Z)) (SMP0076615); De Novo Triacylglycerol Biosynthesis TG(20:3(5Z,8Z,11Z)/20:3(8Z,11Z,14Z)/24:0) (SMP0076616); De Novo Triacylglycerol Biosynthesis TG(20:3(5Z,8Z,11Z)/20:3(8Z,11Z,14Z)/24:1(15Z)) (SMP0076617); De Novo Triacylglycerol Biosynthesis TG(20:3(5Z,8Z,11Z)/20:4(5Z,8Z,11Z,14Z)/20:4(5Z,8Z,11Z,14Z)) (SMP0076618); De Novo Triacylglycerol Biosynthesis TG(20:3(5Z,8Z,11Z)/20:4(5Z,8Z,11Z,14Z)/20:4(8Z,11Z,14Z,17Z)) (SMP0076619); De Novo Triacylglycerol Biosynthesis TG(20:3(5Z,8Z,11Z)/20:4(5Z,8Z,11Z,14Z)/20:5(5Z,8Z,11Z,14Z,17Z)) (SMP0076620); De Novo Triacylglycerol Biosynthesis TG(20:3(5Z,8Z,11Z)/20:4(5Z,8Z,11Z,14Z)/22:0) (SMP0076621); De Novo Triacylglycerol Biosynthesis TG(20:3(5Z,8Z,11Z)/20:4(5Z,8Z,11Z,14Z)/22:1(13Z)) (SMP0076622); De Novo Triacylglycerol Biosynthesis TG(20:3(5Z,8Z,11Z)/20:4(5Z,8Z,11Z,14Z)/22:2(13Z,16Z)) (SMP0076623); De Novo Triacylglycerol Biosynthesis TG(20:3(5Z,8Z,11Z)/20:4(5Z,8Z,11Z,14Z)/22:4(7Z,10Z,13Z,16Z)) (SMP0076624); De Novo Triacylglycerol Biosynthesis TG(20:3(5Z,8Z,11Z)/20:4(5Z,8Z,11Z,14Z)/22:5(4Z,7Z,10Z,13Z,16Z)) (SMP0076625); De Novo Triacylglycerol Biosynthesis TG(20:3(5Z,8Z,11Z)/20:4(5Z,8Z,11Z,14Z)/22:5(7Z,10Z,13Z,16Z,19Z)) (SMP0076626); De Novo Triacylglycerol Biosynthesis TG(20:3(5Z,8Z,11Z)/20:4(5Z,8Z,11Z,14Z)/22:6(4Z,7Z,10Z,13Z,16Z,19Z)) (SMP0076627); De Novo Triacylglycerol Biosynthesis TG(20:3(5Z,8Z,11Z)/20:4(5Z,8Z,11Z,14Z)/24:0) (SMP0076628); De Novo Triacylglycerol Biosynthesis TG(20:3(5Z,8Z,11Z)/20:4(5Z,8Z,11Z,14Z)/24:1(15Z)) (SMP0076629); De Novo Triacylglycerol Biosynthesis TG(20:3(5Z,8Z,11Z)/20:4(8Z,11Z,14Z,17Z)/20:4(8Z,11Z,14Z,17Z)) (SMP0076630); De Novo Triacylglycerol Biosynthesis TG(20:3(5Z,8Z,11Z)/20:4(8Z,11Z,14Z,17Z)/20:5(5Z,8Z,11Z,14Z,17Z)) (SMP0076631); De Novo Triacylglycerol Biosynthesis TG(20:3(5Z,8Z,11Z)/20:4(8Z,11Z,14Z,17Z)/22:0) (SMP0076632); De Novo Triacylglycerol Biosynthesis TG(20:3(5Z,8Z,11Z)/20:4(8Z,11Z,14Z,17Z)/22:1(13Z)) (SMP0076633); De Novo Triacylglycerol Biosynthesis TG(20:3(5Z,8Z,11Z)/20:4(8Z,11Z,14Z,17Z)/22:2(13Z,16Z)) (SMP0076634); De Novo Triacylglycerol Biosynthesis TG(20:3(5Z,8Z,11Z)/20:4(8Z,11Z,14Z,17Z)/22:4(7Z,10Z,13Z,16Z)) (SMP0076635); De Novo Triacylglycerol Biosynthesis TG(20:3(5Z,8Z,11Z)/20:4(8Z,11Z,14Z,17Z)/22:5(4Z,7Z,10Z,13Z,16Z)) (SMP0076636); De Novo Triacylglycerol Biosynthesis TG(20:3(5Z,8Z,11Z)/20:4(8Z,11Z,14Z,17Z)/22:5(7Z,10Z,13Z,16Z,19Z)) (SMP0076637); De Novo Triacylglycerol Biosynthesis TG(20:3(5Z,8Z,11Z)/20:4(8Z,11Z,14Z,17Z)/22:6(4Z,7Z,10Z,13Z,16Z,19Z)) (SMP0076638); De Novo Triacylglycerol Biosynthesis TG(20:3(5Z,8Z,11Z)/20:4(8Z,11Z,14Z,17Z)/24:0) (SMP0076639); De Novo Triacylglycerol Biosynthesis TG(20:3(5Z,8Z,11Z)/20:4(8Z,11Z,14Z,17Z)/24:1(15Z)) (SMP0076640); De Novo Triacylglycerol Biosynthesis TG(20:3(5Z,8Z,11Z)/20:5(5Z,8Z,11Z,14Z,17Z)/20:5(5Z,8Z,11Z,14Z,17Z)) (SMP0076641); De Novo Triacylglycerol Biosynthesis TG(20:3(5Z,8Z,11Z)/20:5(5Z,8Z,11Z,14Z,17Z)/22:0) (SMP0076642); De Novo Triacylglycerol Biosynthesis TG(20:3(5Z,8Z,11Z)/20:5(5Z,8Z,11Z,14Z,17Z)/22:1(13Z)) (SMP0076643); De Novo Triacylglycerol Biosynthesis TG(20:3(5Z,8Z,11Z)/20:5(5Z,8Z,11Z,14Z,17Z)/22:2(13Z,16Z)) (SMP0076644); De Novo Triacylglycerol Biosynthesis TG(20:3(5Z,8Z,11Z)/20:5(5Z,8Z,11Z,14Z,17Z)/22:4(7Z,10Z,13Z,16Z)) (SMP0076645); De Novo Triacylglycerol Biosynthesis TG(20:3(5Z,8Z,11Z)/20:5(5Z,8Z,11Z,14Z,17Z)/22:5(4Z,7Z,10Z,13Z,16Z)) (SMP0076646); De Novo Triacylglycerol Biosynthesis TG(20:3(5Z,8Z,11Z)/20:5(5Z,8Z,11Z,14Z,17Z)/22:5(7Z,10Z,13Z,16Z,19Z)) (SMP0076647); De Novo Triacylglycerol Biosynthesis TG(20:3(5Z,8Z,11Z)/20:5(5Z,8Z,11Z,14Z,17Z)/22:6(4Z,7Z,10Z,13Z,16Z,19Z)) (SMP0076648); De Novo Triacylglycerol Biosynthesis TG(20:3(5Z,8Z,11Z)/20:5(5Z,8Z,11Z,14Z,17Z)/24:0) (SMP0076649); De Novo Triacylglycerol Biosynthesis TG(20:3(5Z,8Z,11Z)/20:5(5Z,8Z,11Z,14Z,17Z)/24:1(15Z)) (SMP0076650); De Novo Triacylglycerol Biosynthesis TG(20:3(5Z,8Z,11Z)/22:0/22:0) (SMP0076651); De Novo Triacylglycerol Biosynthesis TG(20:3(5Z,8Z,11Z)/22:0/22:1(13Z)) (SMP0076652); De Novo Triacylglycerol Biosynthesis TG(20:3(5Z,8Z,11Z)/22:0/22:2(13Z,16Z)) (SMP0076653); De Novo Triacylglycerol Biosynthesis TG(20:3(5Z,8Z,11Z)/22:0/22:4(7Z,10Z,13Z,16Z)) (SMP0076654); De Novo Triacylglycerol Biosynthesis TG(20:3(5Z,8Z,11Z)/22:0/22:5(4Z,7Z,10Z,13Z,16Z)) (SMP0076655); De Novo Triacylglycerol Biosynthesis TG(20:3(5Z,8Z,11Z)/22:0/22:5(7Z,10Z,13Z,16Z,19Z)) (SMP0076656); De Novo Triacylglycerol Biosynthesis TG(20:3(5Z,8Z,11Z)/22:0/22:6(4Z,7Z,10Z,13Z,16Z,19Z)) (SMP0076657); De Novo Triacylglycerol Biosynthesis TG(20:3(5Z,8Z,11Z)/22:0/24:0) (SMP0076658); De Novo Triacylglycerol Biosynthesis TG(20:3(5Z,8Z,11Z)/22:0/24:1(15Z)) (SMP0076659); De Novo Triacylglycerol Biosynthesis TG(20:3(5Z,8Z,11Z)/22:1(13Z)/22:1(13Z)) (SMP0076660); De Novo Triacylglycerol Biosynthesis TG(20:3(5Z,8Z,11Z)/22:1(13Z)/22:2(13Z,16Z)) (SMP0076661); De Novo Triacylglycerol Biosynthesis TG(20:3(5Z,8Z,11Z)/22:1(13Z)/22:4(7Z,10Z,13Z,16Z)) (SMP0076662); De Novo Triacylglycerol Biosynthesis TG(20:3(5Z,8Z,11Z)/22:1(13Z)/22:5(4Z,7Z,10Z,13Z,16Z)) (SMP0076663); De Novo Triacylglycerol Biosynthesis TG(20:3(5Z,8Z,11Z)/22:1(13Z)/22:5(7Z,10Z,13Z,16Z,19Z)) (SMP0076664); De Novo Triacylglycerol Biosynthesis TG(20:3(5Z,8Z,11Z)/22:1(13Z)/22:6(4Z,7Z,10Z,13Z,16Z,19Z)) (SMP0076665); De Novo Triacylglycerol Biosynthesis TG(20:3(5Z,8Z,11Z)/22:1(13Z)/24:0) (SMP0076666); De Novo Triacylglycerol Biosynthesis TG(20:3(5Z,8Z,11Z)/22:1(13Z)/24:1(15Z)) (SMP0076667); De Novo Triacylglycerol Biosynthesis TG(20:3(5Z,8Z,11Z)/22:2(13Z,16Z)/22:2(13Z,16Z)) (SMP0076668); De Novo Triacylglycerol Biosynthesis TG(20:3(5Z,8Z,11Z)/22:2(13Z,16Z)/22:4(7Z,10Z,13Z,16Z)) (SMP0076669); De Novo Triacylglycerol Biosynthesis TG(20:3(5Z,8Z,11Z)/22:2(13Z,16Z)/22:5(4Z,7Z,10Z,13Z,16Z)) (SMP0076670); De Novo Triacylglycerol Biosynthesis TG(20:3(5Z,8Z,11Z)/22:2(13Z,16Z)/22:5(7Z,10Z,13Z,16Z,19Z)) (SMP0076671); De Novo Triacylglycerol Biosynthesis TG(20:3(5Z,8Z,11Z)/22:2(13Z,16Z)/22:6(4Z,7Z,10Z,13Z,16Z,19Z)) (SMP0076672); De Novo Triacylglycerol Biosynthesis TG(20:3(5Z,8Z,11Z)/22:2(13Z,16Z)/24:0) (SMP0076673); De Novo Triacylglycerol Biosynthesis TG(20:3(5Z,8Z,11Z)/22:2(13Z,16Z)/24:1(15Z)) (SMP0076674); De Novo Triacylglycerol Biosynthesis TG(20:3(5Z,8Z,11Z)/22:4(7Z,10Z,13Z,16Z)/22:4(7Z,10Z,13Z,16Z)) (SMP0076675); De Novo Triacylglycerol Biosynthesis TG(20:3(5Z,8Z,11Z)/22:4(7Z,10Z,13Z,16Z)/22:5(4Z,7Z,10Z,13Z,16Z)) (SMP0076676); De Novo Triacylglycerol Biosynthesis TG(20:3(5Z,8Z,11Z)/22:4(7Z,10Z,13Z,16Z)/22:5(7Z,10Z,13Z,16Z,19Z)) (SMP0076677); De Novo Triacylglycerol Biosynthesis TG(20:3(5Z,8Z,11Z)/22:4(7Z,10Z,13Z,16Z)/22:6(4Z,7Z,10Z,13Z,16Z,19Z)) (SMP0076678); De Novo Triacylglycerol Biosynthesis TG(20:3(5Z,8Z,11Z)/22:4(7Z,10Z,13Z,16Z)/24:0) (SMP0076679); De Novo Triacylglycerol Biosynthesis TG(20:3(5Z,8Z,11Z)/22:4(7Z,10Z,13Z,16Z)/24:1(15Z)) (SMP0076680); De Novo Triacylglycerol Biosynthesis TG(20:3(5Z,8Z,11Z)/22:5(4Z,7Z,10Z,13Z,16Z)/22:5(4Z,7Z,10Z,13Z,16Z)) (SMP0076681); De Novo Triacylglycerol Biosynthesis TG(20:3(5Z,8Z,11Z)/22:5(4Z,7Z,10Z,13Z,16Z)/22:5(7Z,10Z,13Z,16Z,19Z)) (SMP0076682); De Novo Triacylglycerol Biosynthesis TG(20:3(5Z,8Z,11Z)/22:5(4Z,7Z,10Z,13Z,16Z)/22:6(4Z,7Z,10Z,13Z,16Z,19Z)) (SMP0076683); De Novo Triacylglycerol Biosynthesis TG(20:3(5Z,8Z,11Z)/22:5(4Z,7Z,10Z,13Z,16Z)/24:0) (SMP0076684); De Novo Triacylglycerol Biosynthesis TG(20:3(5Z,8Z,11Z)/22:5(4Z,7Z,10Z,13Z,16Z)/24:1(15Z)) (SMP0076685); De Novo Triacylglycerol Biosynthesis TG(20:3(5Z,8Z,11Z)/22:5(7Z,10Z,13Z,16Z,19Z)/22:5(7Z,10Z,13Z,16Z,19Z)) (SMP0076686); De Novo Triacylglycerol Biosynthesis TG(20:3(5Z,8Z,11Z)/22:5(7Z,10Z,13Z,16Z,19Z)/22:6(4Z,7Z,10Z,13Z,16Z,19Z)) (SMP0076687); De Novo Triacylglycerol Biosynthesis TG(20:3(5Z,8Z,11Z)/22:5(7Z,10Z,13Z,16Z,19Z)/24:0) (SMP0076688); De Novo Triacylglycerol Biosynthesis TG(20:3(5Z,8Z,11Z)/22:5(7Z,10Z,13Z,16Z,19Z)/24:1(15Z)) (SMP0076689); De Novo Triacylglycerol Biosynthesis TG(20:3(5Z,8Z,11Z)/22:6(4Z,7Z,10Z,13Z,16Z,19Z)/22:6(4Z,7Z,10Z,13Z,16Z,19Z)) (SMP0076690); De Novo Triacylglycerol Biosynthesis TG(20:3(5Z,8Z,11Z)/22:6(4Z,7Z,10Z,13Z,16Z,19Z)/24:0) (SMP0076691); De Novo Triacylglycerol Biosynthesis TG(20:3(5Z,8Z,11Z)/22:6(4Z,7Z,10Z,13Z,16Z,19Z)/24:1(15Z)) (SMP0076692); De Novo Triacylglycerol Biosynthesis TG(20:3(5Z,8Z,11Z)/24:0/24:0) (SMP0076693); De Novo Triacylglycerol Biosynthesis TG(20:3(5Z,8Z,11Z)/24:0/24:1(15Z)) (SMP0076694); De Novo Triacylglycerol Biosynthesis TG(20:3(5Z,8Z,11Z)/24:1(15Z)/24:1(15Z)) (SMP0076695); De Novo Triacylglycerol Biosynthesis TG(20:3(8Z,11Z,14Z)/20:3(8Z,11Z,14Z)/20:3(8Z,11Z,14Z)) (SMP0076696); De Novo Triacylglycerol Biosynthesis TG(20:3(8Z,11Z,14Z)/20:3(8Z,11Z,14Z)/20:4(5Z,8Z,11Z,14Z)) (SMP0076697); De Novo Triacylglycerol Biosynthesis TG(20:3(8Z,11Z,14Z)/20:3(8Z,11Z,14Z)/20:4(8Z,11Z,14Z,17Z)) (SMP0076698); De Novo Triacylglycerol Biosynthesis TG(20:3(8Z,11Z,14Z)/20:3(8Z,11Z,14Z)/20:5(5Z,8Z,11Z,14Z,17Z)) (SMP0076699); De Novo Triacylglycerol Biosynthesis TG(20:3(8Z,11Z,14Z)/20:3(8Z,11Z,14Z)/22:0) (SMP0076700); De Novo Triacylglycerol Biosynthesis TG(20:3(8Z,11Z,14Z)/20:3(8Z,11Z,14Z)/22:1(13Z)) (SMP0076701); De Novo Triacylglycerol Biosynthesis TG(20:3(8Z,11Z,14Z)/20:3(8Z,11Z,14Z)/22:2(13Z,16Z)) (SMP0076702); De Novo Triacylglycerol Biosynthesis TG(20:3(8Z,11Z,14Z)/20:3(8Z,11Z,14Z)/22:4(7Z,10Z,13Z,16Z)) (SMP0076703); De Novo Triacylglycerol Biosynthesis TG(20:3(8Z,11Z,14Z)/20:3(8Z,11Z,14Z)/22:5(4Z,7Z,10Z,13Z,16Z)) (SMP0076704); De Novo Triacylglycerol Biosynthesis TG(20:3(8Z,11Z,14Z)/20:3(8Z,11Z,14Z)/22:5(7Z,10Z,13Z,16Z,19Z)) (SMP0076705); De Novo Triacylglycerol Biosynthesis TG(20:3(8Z,11Z,14Z)/20:3(8Z,11Z,14Z)/22:6(4Z,7Z,10Z,13Z,16Z,19Z)) (SMP0076706); De Novo Triacylglycerol Biosynthesis TG(20:3(8Z,11Z,14Z)/20:3(8Z,11Z,14Z)/24:0) (SMP0076707); De Novo Triacylglycerol Biosynthesis TG(20:3(8Z,11Z,14Z)/20:3(8Z,11Z,14Z)/24:1(15Z)) (SMP0076708); De Novo Triacylglycerol Biosynthesis TG(20:3(8Z,11Z,14Z)/20:4(5Z,8Z,11Z,14Z)/20:4(5Z,8Z,11Z,14Z)) (SMP0076709); De Novo Triacylglycerol Biosynthesis TG(20:3(8Z,11Z,14Z)/20:4(5Z,8Z,11Z,14Z)/20:4(8Z,11Z,14Z,17Z)) (SMP0076710); De Novo Triacylglycerol Biosynthesis TG(20:3(8Z,11Z,14Z)/20:4(5Z,8Z,11Z,14Z)/20:5(5Z,8Z,11Z,14Z,17Z)) (SMP0076711); De Novo Triacylglycerol Biosynthesis TG(20:3(8Z,11Z,14Z)/20:4(5Z,8Z,11Z,14Z)/22:0) (SMP0076712); De Novo Triacylglycerol Biosynthesis TG(20:3(8Z,11Z,14Z)/20:4(5Z,8Z,11Z,14Z)/22:1(13Z)) (SMP0076713); De Novo Triacylglycerol Biosynthesis TG(20:3(8Z,11Z,14Z)/20:4(5Z,8Z,11Z,14Z)/22:2(13Z,16Z)) (SMP0076714); De Novo Triacylglycerol Biosynthesis TG(20:3(8Z,11Z,14Z)/20:4(5Z,8Z,11Z,14Z)/22:4(7Z,10Z,13Z,16Z)) (SMP0076715); De Novo Triacylglycerol Biosynthesis TG(20:3(8Z,11Z,14Z)/20:4(5Z,8Z,11Z,14Z)/22:5(4Z,7Z,10Z,13Z,16Z)) (SMP0076716); De Novo Triacylglycerol Biosynthesis TG(20:3(8Z,11Z,14Z)/20:4(5Z,8Z,11Z,14Z)/22:5(7Z,10Z,13Z,16Z,19Z)) (SMP0076717); De Novo Triacylglycerol Biosynthesis TG(20:3(8Z,11Z,14Z)/20:4(5Z,8Z,11Z,14Z)/22:6(4Z,7Z,10Z,13Z,16Z,19Z)) (SMP0076718); De Novo Triacylglycerol Biosynthesis TG(20:3(8Z,11Z,14Z)/20:4(5Z,8Z,11Z,14Z)/24:0) (SMP0076719); De Novo Triacylglycerol Biosynthesis TG(20:3(8Z,11Z,14Z)/20:4(5Z,8Z,11Z,14Z)/24:1(15Z)) (SMP0076720); De Novo Triacylglycerol Biosynthesis TG(20:3(8Z,11Z,14Z)/20:4(8Z,11Z,14Z,17Z)/20:4(8Z,11Z,14Z,17Z)) (SMP0076721); De Novo Triacylglycerol Biosynthesis TG(20:3(8Z,11Z,14Z)/20:4(8Z,11Z,14Z,17Z)/20:5(5Z,8Z,11Z,14Z,17Z)) (SMP0076722); De Novo Triacylglycerol Biosynthesis TG(20:3(8Z,11Z,14Z)/20:4(8Z,11Z,14Z,17Z)/22:0) (SMP0076723); De Novo Triacylglycerol Biosynthesis TG(20:3(8Z,11Z,14Z)/20:4(8Z,11Z,14Z,17Z)/22:1(13Z)) (SMP0076724); De Novo Triacylglycerol Biosynthesis TG(20:3(8Z,11Z,14Z)/20:4(8Z,11Z,14Z,17Z)/22:2(13Z,16Z)) (SMP0076725); De Novo Triacylglycerol Biosynthesis TG(20:3(8Z,11Z,14Z)/20:4(8Z,11Z,14Z,17Z)/22:4(7Z,10Z,13Z,16Z)) (SMP0076726); De Novo Triacylglycerol Biosynthesis TG(20:3(8Z,11Z,14Z)/20:4(8Z,11Z,14Z,17Z)/22:5(4Z,7Z,10Z,13Z,16Z)) (SMP0076727); De Novo Triacylglycerol Biosynthesis TG(20:3(8Z,11Z,14Z)/20:4(8Z,11Z,14Z,17Z)/22:5(7Z,10Z,13Z,16Z,19Z)) (SMP0076728); De Novo Triacylglycerol Biosynthesis TG(20:3(8Z,11Z,14Z)/20:4(8Z,11Z,14Z,17Z)/22:6(4Z,7Z,10Z,13Z,16Z,19Z)) (SMP0076729); De Novo Triacylglycerol Biosynthesis TG(20:3(8Z,11Z,14Z)/20:4(8Z,11Z,14Z,17Z)/24:0) (SMP0076730); De Novo Triacylglycerol Biosynthesis TG(20:3(8Z,11Z,14Z)/20:4(8Z,11Z,14Z,17Z)/24:1(15Z)) (SMP0076731); De Novo Triacylglycerol Biosynthesis TG(20:3(8Z,11Z,14Z)/20:5(5Z,8Z,11Z,14Z,17Z)/20:5(5Z,8Z,11Z,14Z,17Z)) (SMP0076732); De Novo Triacylglycerol Biosynthesis TG(20:3(8Z,11Z,14Z)/20:5(5Z,8Z,11Z,14Z,17Z)/22:0) (SMP0076733); De Novo Triacylglycerol Biosynthesis TG(20:3(8Z,11Z,14Z)/20:5(5Z,8Z,11Z,14Z,17Z)/22:1(13Z)) (SMP0076734); De Novo Triacylglycerol Biosynthesis TG(20:3(8Z,11Z,14Z)/20:5(5Z,8Z,11Z,14Z,17Z)/22:2(13Z,16Z)) (SMP0076735); De Novo Triacylglycerol Biosynthesis TG(20:3(8Z,11Z,14Z)/20:5(5Z,8Z,11Z,14Z,17Z)/22:4(7Z,10Z,13Z,16Z)) (SMP0076736); De Novo Triacylglycerol Biosynthesis TG(20:3(8Z,11Z,14Z)/20:5(5Z,8Z,11Z,14Z,17Z)/22:5(4Z,7Z,10Z,13Z,16Z)) (SMP0076737); De Novo Triacylglycerol Biosynthesis TG(20:3(8Z,11Z,14Z)/20:5(5Z,8Z,11Z,14Z,17Z)/22:5(7Z,10Z,13Z,16Z,19Z)) (SMP0076738); De Novo Triacylglycerol Biosynthesis TG(20:3(8Z,11Z,14Z)/20:5(5Z,8Z,11Z,14Z,17Z)/22:6(4Z,7Z,10Z,13Z,16Z,19Z)) (SMP0076739); De Novo Triacylglycerol Biosynthesis TG(20:3(8Z,11Z,14Z)/20:5(5Z,8Z,11Z,14Z,17Z)/24:0) (SMP0076740); De Novo Triacylglycerol Biosynthesis TG(20:3(8Z,11Z,14Z)/20:5(5Z,8Z,11Z,14Z,17Z)/24:1(15Z)) (SMP0076741); De Novo Triacylglycerol Biosynthesis TG(20:3(8Z,11Z,14Z)/22:0/22:0) (SMP0076742); De Novo Triacylglycerol Biosynthesis TG(20:3(8Z,11Z,14Z)/22:0/22:1(13Z)) (SMP0076743); De Novo Triacylglycerol Biosynthesis TG(20:3(8Z,11Z,14Z)/22:0/22:2(13Z,16Z)) (SMP0076744); De Novo Triacylglycerol Biosynthesis TG(20:3(8Z,11Z,14Z)/22:0/22:4(7Z,10Z,13Z,16Z)) (SMP0076745)